# Magnesium glycinate Drug Metabolism (SMP0130531)

Organism: Homo sapiens
Category: Metabolite Pathway / Metabolic

## Summary
Magnesium glycinate is a drug that is not metabolized by the human body as determined by current research and biotransformer analysis. Magnesium glycinate passes through the liver and is then excreted from the body mainly through the kidney.

## Proteins
Solute carrier organic anion transporter family member 1B1 (SLCO1B1, Q9Y6L6)

## Compounds and other labels in the diagram
Liver; Magnesium

## References
PMID 29126136, PMID 10358072, PMID 10601278, PMID 10644574